triazacyclononane
Gallus gallus, Comparative Toxicogenomics Database, MeSH C482777

Interactions in context:
- [triazacyclononane analog co-treated with Copper] binds to LYZ protein (PMID 21429825)
